CXCR5 (chemokine (C-X-C motif) receptor 5)
Signalling relations curated in SPIKE. Organism: Homo sapiens.

Member of: Rhodopsin-gamma (family)
Interacts with: GNAI2 [PMID 15251452]; GNAO1 [PMID 15251452]; GNAQ [PMID 15251452]